PRPF18 (Homo sapiens): relations recorded in Comparative Toxicogenomics Database
This database curates links between chemicals and genes. Its gene-to-gene pairs are inferred by rule, often only because both genes are linked to the same chemical, so the cited papers may not show a direct effect.

PRPF18 has its expression controlled by NOG [PMID 27188386].
PRPF18 is affected by 4,4'-sulfonyldiphenol [PMID 31601247]; 5-fluorouracil [PMID 16101138]; Arsenic Trioxide [PMID 15894607]; Resveratrol [PMID 23557933]; Vitamin E [PMID 19244175]; aflatoxin B1 [PMID 27153756]; all-trans-retinoic acid [PMID 15894607, 21934132]; benzo[a]pyrene [PMID 27901495]; bisphenol A [PMID 25047013, 31601247]; caffeine [PMID 35688186]; copper(II) oxide [PMID 22077320]; cyclosporin A [PMID 25562108]; dicrotophos [PMID 28302478]; dorsomorphin [PMID 27188386]; fulvestrant [PMID 31601247]; hydralazine [PMID 17183730]; methyl methanesulfonate [PMID 23649840]; methylarsonous acid [PMID 24625837]; ozone [PMID 35430440]; phenobarbital [PMID 19159669]; phenylmercury acetate [PMID 27188386]; piroxicam [PMID 21858171]; sunitinib [PMID 31533062]; urethane [PMID 28818685]; valproic acid [PMID 17183730, 23179753, 25979313, 29154799].